Variant: MLH1 mutation
KEGG variant 4292v1, Homo sapiens
Type: Loss of function
Gene: MLH1  mutL homolog 1

## Variations
* mutations; OmimVar: 120436

## Networks
* Mismatch repair (nt06503)

## Diseases
* Hereditary nonpolyposis colorectal cancer (H02565)
* Muir-Torre syndrome (H02566)

## References
* Trojan J et al. Functional analysis of hMLH1 variants and HNPCC-related mutations using a human expression system. Gastroenterology 122:211-9 (2002) doi:10.1053/gast.2002.30296
* Baas AF et al. Agenesis of the corpus callosum and gray matter heterotopia in three patients with constitutional mismatch repair deficiency syndrome. Eur J Hum Genet 21:55-61 (2013) doi:10.1038/ejhg.2012.117
